Disruption of Tumor Suppressors HNF4A/HNF1A Causes Tumorigenesis in Liver
Disruption of Tumor Suppressors HNF4α/HNF1α Causes Tumorigenesis in Liver. Aamir Salam Teeli, et al. Cancers (Basel). 2021 Nov;13(21):5357. PMC8582545, F1

Role of aberrant HNF4α-inflammatory signaling in cancer. A regulatory pathway involving microRNAs and HNF4α links inflammatory responses (TNFα, IL-6) to hepatocyte transformation and epithelial-mesenchymal transition (EMT). After induction by stimuli, NF-κB and IL-6 inhibit the expression of HNF4α by inducing the expression of miR-21, and miR-24, miR-629, respectively. High HNF4α expression inhibits the NF-κB and IL-6 pathways by upregulating the expression of miR-7, miR-124 microRNAs. Aberrant HNF4α-related NF-κB, STAT3 and IL-6 signaling pathway is involved in tumorigenesis and the EMT process.

Candidate Homo sapiens genes, from OCR of the figure and alias matching: TRADD, TRAF2, STAT3
